# OGG1
Organism: Homo sapiens
Identifier: O15527
Protein name: N-glycosylase/DNA lyase

Regulation collected from pathway and interaction resources:
- CAPN1 (Calpain-1 catalytic subunit) inhibits OGG1 [SPIKE; PMID 18294929]
- CUX2 (Homeobox protein cut-like 2) activates OGG1 [SIGNOR; PMID 26221032]
- NEDD4L (E3 ubiquitin-protein ligase NEDD4-like) inhibits OGG1 [SIGNOR; PMID 33282879]
- NFYA+NFYB+NFYC complex activates OGG1 [SPIKE; PMID 14688259]
- PRKCA (Protein kinase C alpha type) acts on OGG1 [HPRD, PhosphoPoint; PMID 12034821]
- Signalling regulators without a cited paper, each acts on OGG1: EP300 [iPTMnet]
- Signalling regulators without a cited paper, each activates OGG1: RAD1, RAD52, TP63 [Wang]
- NFYA (Nuclear transcription factor Y subunit alpha) induces transcription of OGG1 [ExTRI, SIGNOR, TRRUST, DoRothEA confidence D; PMID 14688259, 17989114]
- TP53 (Cellular tumor antigen p53) induces transcription of OGG1 [DoRothEA-A, ExTRI, HTRI, HTRIdb, SIGNOR, TRRUST, DoRothEA confidence A; PMID 16293709]
- hsa-miR-4728-5p targets the mRNA of OGG1 [miRTarBase; PMID 33000245]
- Binding partners, no direction known: CHGB [HPRD, SPIKE; PMID 16169070]; OGG1 [HINT, HPRD; PMID 33211885, 35737787, 16549874]; XRCC1 [HPRD, Lit-BM-17, SPIKE; PMID 12933815, 16713569]

Intercellular roles and location: intracellular, receptor